iEK1008: Starch and sucrose metabolism
Organism: Mycobacterium tuberculosis H37Rv
6 reactions and 10 genes.

1. MNXR86162 (PEPA)
   Maltose + Phosphate -> H2O + Maltose 6'-phosphate  (cytosol)
   Genes: pepA [Rv0125]

2. GLGE
   Alpha-maltose 1-phosphate -> 2 1,4-alpha-D-glucan + Phosphate  (cytosol)
   Genes: glgE [Rv1327c]

3. MNXR86764 (TREY)
   2 1,4-alpha-D-glucan + H2O -> Trehalose  (cytosol)
   Genes: treX [Rv1564c] and treY [Rv1563c] and treZ [Rv1562c]

4. MNXR80417 (GLGB)
   1,4-alpha-D-glucan -> Glycogen  (cytosol)
   Genes: glgB [Rv1326c] and Rv3031

5. GLGP
   1,4-alpha-D-glucan + Glycogen + 2 Phosphate -> 2 D-Glucose 1-phosphate  (cytosol)
   Genes: glgP [Rv1328]

6. MNXR87084 (AMYL2)
   ADPglucose <-> 1,4-alpha-D-glucan + ADP + H+  (cytosol)
   Genes: Rv3032 or glgA [Rv1212c]

Genes: pepA, glgE, treX, treY, treZ, glgB, Rv3031, glgP, Rv3032, glgA